Relations of Homo sapiens SGCB in Comparative Toxicogenomics Database, through Pathway Commons
Gene-to-gene relations here were derived automatically, often by joining two papers through a shared chemical. They need not mean that one gene acts on the other.

SGCB has its expression controlled by NOG [PMID 27188386]; PPARA [PMID 19710929].
SGCB is affected by all-trans-retinoic acid [PMID 17045167, 20530235]; benzo[a]pyrene [PMID 21632981, 22228805, 26238291, 27901495]; bisphenol A [PMID 29275510, 32145629, 34947998]; cocaine [PMID 12629581, 18000554]; dorsomorphin [PMID 27188386]; lead(0) [PMID 19921347]; methyl methanesulfonate [PMID 23649840]; methylmercury chloride [PMID 23179753, 26272509, 28001369]; paracetamol [PMID 22230336, 33387578]; phenylmercury acetate [PMID 26272509, 27188386]; pirinixic acid [PMID 19710929]; rotenone [PMID 33512557]; tebufenpyrad [PMID 33512557]; thifluzamide [PMID 33512557]; torcetrapib [PMID 23228038]; trichostatin A [PMID 24935251, 26272509, 27188386]; valproic acid [PMID 23179753, 24383497, 24935251, 25979313, 26272509, 27188386].